MNXR156099: 3 hydroxyacyl CoA dehydratase 3 hydroxy 11Z octadecenyl CoA

Reaction: 3 hydroxy 11Z octadecenyl CoA = Trans cis octadeca 2 11 dienoyl CoA + H2O
Not balanced or not checked.
Compounds:
- 3 hydroxy 11Z octadecenyl CoA (MNXM1091847; biggM:3hvacccoa)
- Trans cis octadeca 2 11 dienoyl CoA (MNXM1094429; biggM:vacc2coa)
- H2O (WATER; mnx:WATER), H2O, charge 0, SMILES [H]O[H]

The same reaction in each source database:
- BiGG ECOAH25 (3 hydroxyacyl CoA dehydratase 3 hydroxy 11Z octadecenyl CoA): H2O H2O + Trans cis octadeca 2 11 dienoyl CoA = 3 hydroxy  11Z  octadecenyl CoA
